Overall pathway for astaxanthin biosynthesis in Haematococcus pluvialis (Cunningham and Gantt ; Fan et al
Effect of photon flux densities on regulation of carotenogenesis and cell viability of Haematococcus pluvialis (Chlorophyceae). Yantao Li, et al. J Appl Phycol. 2010 Jun;22(3):253-263. PMC2946551, F1

Overall pathway for astaxanthin biosynthesis in Haematococcus pluvialis (Cunningham and Gantt ; Fan et al. ; Fraser et al. ) and possible role of PTOX in response of Haematococcus pluvialis to oxidative stress. Enzymes are indicated by their gene assignment symbols: IPI isopentenyl-diphosphate δ-isomerase, PSY phytoene systhase, PDS phytoene desaturase, ZDS ζ-carotene desaturase, LYC lycopene cyclase, CrtO β-carotene ketolase, CrtR-b β-carotene 3,3′-hydroxylase, PTOX plastid terminal oxidase. The genes encoding boxed enzymes were studied in this work, and the dashed lines represent proposed chlororespiratory reactions

Text mining of the figure suggests these Homo sapiens genes: SLC26A4
